MNXR155029: CARIBUP Sitr

Reaction: carboxyibuprofen [side 1] = carboxyibuprofen [side 2]
Mass and charge balanced. Transport between compartments.

The same reaction in each source database:
- BiGG CARIBUP_Sitr (CARIBUP Sitr): S-carboxy ibuprofen [endoplasmic reticulum] = S-carboxy ibuprofen [cytosol]
- BiGG CARIBUP_Sthv (Release of S-carboxy ibuprofen into hepatic vein): S-carboxy ibuprofen [extracellular] = S-carboxy ibuprofen [cytosol]
- BiGG EX_caribup_s_e (Exchange reaction for S-carboxy ibuprofen in hepatic vein): S-carboxy ibuprofen [model boundary] = S-carboxy ibuprofen [extracellular]
- VMH CARIBUP_Rthv: R-carboxy ibuprofen [cytosol] => R-carboxy ibuprofen [extracellular]
- VMH CARIBUP_Sitr: S-carboxy ibuprofen [cytosol] => S-carboxy ibuprofen [endoplasmic reticulum]
- VMH CARIBUP_Ste: S-carboxy ibuprofen [cytosol] => S-carboxy ibuprofen [extracellular]
- VMH CARIBUP_Stepp: S-carboxy ibuprofen [cytosol] => S-carboxy ibuprofen [periplasm]
- VMH CARIBUP_Stex: S-carboxy ibuprofen [extracellular] => S-carboxy ibuprofen [periplasm]
- VMH CARIBUP_Sthv: S-carboxy ibuprofen [cytosol] => S-carboxy ibuprofen [extracellular]
